# LPIN1
Organism: Homo sapiens
Identifier: Q14693
Protein name: Phosphatidate phosphatase LPIN1

Regulation collected from pathway and interaction resources:
1. SRC (Proto-oncogene tyrosine-protein kinase Src) activates LPIN1 [PhosphoSite, SIGNOR, Sparser; PMID 33922580, 33203880]
2. CTDNEP1 (CTD nuclear envelope phosphatase 1) activates LPIN1 [DEPOD, SIGNOR; PMID 17420445]
3. Signalling regulators without a cited paper, each activates LPIN1: LPIN2, PPARG [Wang]; MTOR [KEGG, iPTMnet]; TRA2A [KEGG]
4. SREBF1 (Sterol regulatory element-binding protein 1) induces transcription of LPIN1 [ExTRI, GEREDB, JASPAR, KEGG, NTNU.Curated, TRRUST, DoRothEA confidence C; PMID 19553673, 21953514]
5. AR (Androgen receptor) regulates transcription of LPIN1 [HTRIdb; PMID 20610535]
6. CEBPA (CCAAT/enhancer-binding protein alpha) induces transcription of LPIN1 [ExTRI, NTNU.Curated, PAZAR, TFactS, DoRothEA confidence D; PMID 18930917]
7. FOXP3 (Forkhead box protein P3) regulates transcription of LPIN1 [HTRIdb; PMID 20554955]
8. NFE2L1 (Endoplasmic reticulum membrane sensor NFE2L1) induces transcription of LPIN1 [ExTRI, NTNU.Curated; PMID 22586274]
9. NFYA (Nuclear transcription factor Y subunit alpha) induces transcription of LPIN1 [TRRUST, DoRothEA confidence D; PMID 19553673]
10. NFYB (Nuclear transcription factor Y subunit beta) induces transcription of LPIN1 [TRRUST, DoRothEA confidence D; PMID 19553673]
11. NFYC (Nuclear transcription factor Y subunit gamma) induces transcription of LPIN1 [TRRUST, DoRothEA confidence D; PMID 19553673]
12. STAT3 (Signal transducer and activator of transcription 3) induces transcription of LPIN1 [ExTRI, NTNU.Curated; PMID 19434369]
13. Dephosphorylation at Ser106 by CTDNEP1 [SIGNOR; PMID 17420445]
14. Phosphorylation at Ser106 by CTDNEP1 [SIGNOR; PMID 17420445]
15. Phosphorylation at Tyr398 by SRC [PhosphoSite, SIGNOR; PMID 33203880]
16. Phosphorylation at Tyr413 by SRC [PhosphoSite, SIGNOR; PMID 33203880]
17. Phosphorylation at Tyr795 by SRC [PhosphoSite, SIGNOR, Sparser; PMID 33922580, 33203880]

Intercellular roles and location: intracellular, receptor